PDGFRB (Homo sapiens): relations recorded in NCI Pathway Interaction Database
The pairs below are inferred automatically from reactions and complexes. Any citations are for those, not for the pair itself.

PDGFRB catalyses a step that follows the step catalysed by PIP5K1A [PMID 1374684, 1381348, 1652056, 1708307, 2466336, 2833705 and 177 more]; PIP5K1B [PMID 1374684, 1381348, 1652056, 1708307, 2466336, 2833705 and 180 more]; PIP5K1C [PMID 1374684, 1381348, 1652056, 1708307, 2466336, 2833705 and 180 more].
PDGFRB catalyses a step that precedes the step catalysed by CSF2 [PMID 1652056, 7556092, 7982920, 8052307, 8643691, 9029085 and 34 more]; CSF2RA [PMID 1652056, 7556092, 7982920, 8052307, 8643691, 9029085 and 34 more]; CSF2RB [PMID 1652056, 7556092, 7982920, 8052307, 8643691, 9029085 and 34 more]; INPP5D [PMID 1374684, 1381348, 1652056, 2466336, 2833705, 7543144 and 164 more]; INPPL1 [PMID 1374684, 1381348, 1652056, 2466336, 2833705, 7543144 and 164 more].